MNXR95146: Acyl-[acyl-carrier-protein] synthetase (n-C12:0)

Reaction: diphosphate (MNXM11) + Dodecanoyl-[acyl-carrier protein] (MNXM726234) + AMP (MNXM728294) = ATP (MNXM3) + dodecanoate (MNXM402) + acyl carrier protein
Not balanced or not checked.
Compounds:
- diphosphate (MNXM11; chebi:33019), HO7P2, charge -3, SMILES [H]OP(=O)([O-])OP(=O)([O-])[O-]
- Dodecanoyl-[acyl-carrier protein] (MNXM726234; keggC:C05223), C12H23OS*, charge 0, SMILES [*]SC(=O)CCCCCCCCCCC
- AMP (MNXM728294; chebi:456215), C10H12N5O7P, charge -2, SMILES NC1=NC=NC2=C1N=CN2[C@@H]1O[C@H](COP(=O)([O-])[O-])[C@@H](O)[C@H]1O
- ATP (MNXM3; chebi:30616), C10H12N5O13P3, charge -4, SMILES NC1=NC=NC2=C1N=CN2[C@@H]1O[C@H](COP(=O)([O-])OP(=O)([O-])OP(=O)([O-])[O-])[C@@H](O)[C@H]1O
- dodecanoate (MNXM402; chebi:18262), C12H23O2, charge -1, SMILES CCCCCCCCCCCC(=O)[O-]
- acyl carrier protein (named as in the source reaction)
EC numbers: 6.2.1.l

The same reaction in each source database:
- BiGG AACPS7 (Acyl-[acyl-carrier-protein] synthetase (n-C12:0)): AMP C10H12N5O7P + Dodecanoyl-ACP (n-C12:0ACP) + Diphosphate = Acyl carrier protein + ATP C10H12N5O13P3 + Dodecanoate (n-C12:0)
